Pathway figure: Proposed mechanism by which CoQ10H2 improves metabolic function and inhibits insulin resistance in KKAy mice
Paper: Coenzyme Q10 Improves Lipid Metabolism and Ameliorates Obesity by Regulating CaMKII-Mediated PDE4 Inhibition. Zhe Xu, et al. Sci Rep. 2017;7:8253. PMC5557856, F6
Possible Homo sapiens genes, matched automatically to the figure's text: FAS, SIRT1, PPARA

Caption: Proposed mechanism by which CoQ10H2 improves metabolic function and inhibits insulin resistance in KKAy mice. In the liver, CoQ10H2 inhibited phosphorylation of CaMKII by enhancing the function of SERCA2, and reduced cytoplasmic Ca2+, thereby inhibiting the transcriptional activity of the transcription factor C-FOS by regulating the CaMKII-MEK1/2-ERK1/2 signaling pathway. PDE4 gene expression was then inhibited and intracellular cAMP was increased. The increase in cAMP, however, promoted AMPK activity. On the one hand, expression of SIRT1 and PGC-1α was increased and mitochondrial function was enhanced to promote the decomposition of fatty acids. On the other hand, triglyceride and cholesterol biosynthesis was inhibited. In adipose tissue, CoQ10H2 can prevent the excessive accumulation of visceral fat and promote the function of BAT, thereby improving obesity, insulin resistance, and metabolic syndrome.
